# Pccb, propionyl CoA carboxylase, beta polypeptide (Macaca mulatta)

Lipid-related gene in the LIPID MAPS Proteome Database (LMP012419). Gene ID 24624. UniProt Q68FZ8.

Alternate names: propionyl-CoA carboxylase beta chain, mitochondrial; PCCase subunit beta; propanoyl-CoA:carbon dioxide ligase subunit beta; propionyl coenzyme A carboxylase, beta polypeptide;
Map Location: 8q31
Summary: beta subunit of propionyl coenzyme A, which catalyzes the conversion of ATP, propanoyl-CoA, and HCO3- to ADP, phosphate, and (S)-methylmalonyl-CoA [RGD, Feb 2006]
KEGG pathways: Carbon metabolism; Glyoxylate and dicarboxylate metabolism; Metabolic pathways; Propanoate metabolism; Valine, leucine and isoleucine degradation
BioCyc pathways: 2-oxobutanoate degradation I; superpathway of methionine salvage and degradation
Reactome pathways: Biotin transport and metabolism; Defective AMN causes hereditary megaloblastic anemia 1; Defective BTD causes biotidinase deficiency; Defective CD320 causes methylmalonic aciduria; Defective CUBN causes hereditary megaloblastic anemia 1; Defective GIF causes intrinsic factor deficiency; Defective HLCS causes multiple carboxylase deficiency; Defective LMBRD1 causes methylmalonic aciduria and homocystinuria type cblF; Defective MMAA causes methylmalonic aciduria type cblA; Defective MMAB causes methylmalonic aciduria type cblB; Defective MMACHC causes methylmalonic aciduria and homocystinuria type cblC; Defective MMADHC causes methylmalonic aciduria and homocystinuria type cblD; Defective MTR causes methylmalonic aciduria and homocystinuria type cblG; Defective MTRR causes methylmalonic aciduria and homocystinuria type cblE; Defective MUT causes methylmalonic aciduria mut type; Defective TCN2 causes hereditary megaloblastic anemia; Defects in biotin (Btn) metabolism; Defects in cobalamin (B12) metabolism; Defects in vitamin and cofactor metabolism; Disease; Fatty acid, triacylglycerol, and ketone body metabolism; Metabolism; Metabolism of lipids and lipoproteins; Metabolism of vitamins and cofactors; Metabolism of water-soluble vitamins and cofactors; Mitochondrial Fatty Acid Beta-Oxidation; Propionyl-CoA catabolism
GO function: ligase activity (IEA)
GO component: mitochondrion (IEA)
Domains: Acetyl-coenzyme A carboxyltransferase, C-terminal; Acetyl-coenzyme A carboxyltransferase, N-terminal; Carboxyl transferase; ClpP/crotonase-like domain